16S rRNA (adenine(1408)-N(1))-methyltransferase
Rhea reaction RHEA:42776

Enzyme classification: EC 2.1.1.180, 16S rRNA (adenine(1408)-N(1))-methyltransferase
Equation: adenosine(1408) in 16S rRNA + S-adenosyl-L-methionine = N(1)-methyladenosine(1408) in 16S rRNA + S-adenosyl-L-homocysteine + H(+)
Left side:
- adenosine(1408) in 16S rRNA: GENERIC:10228; reactive part AMP residue (CHEBI:74411, position 1408)
- S-adenosyl-L-methionine [S-adenosyl-L-methionine zwitterion]: CHEBI:59789; formula C15H23N6O5S, charge 1; SMILES C[S+](CC[C@H]([NH3+])C(=O)[O-])C[C@H]1O[C@@H](n2cnc3c(N)ncnc32)[C@H](O)[C@@H]1O
Right side:
- N(1)-methyladenosine(1408) in 16S rRNA: GENERIC:10227; reactive part N(1)-methyladenosine 5'-phosphate residue (CHEBI:74491, position 1408)
- S-adenosyl-L-homocysteine [S-adenosyl-L-homocysteine zwitterion]: CHEBI:57856; formula C14H20N6O5S, charge 0; SMILES Nc1ncnc2c1ncn2[C@@H]1O[C@H](CSCC[C@H]([NH3+])C(=O)[O-])[C@@H](O)[C@H]1O
- H(+) [hydron]: CHEBI:15378; formula H, charge 1; SMILES [H+]
Reaction SMILES (left to right): *O[C@H]1[C@@H](O)[C@H](N2C=NC3=C2N=CN=C3N)O[C@@H]1COP(*)(=O)[O-].C[S+](CC[C@H]([NH3+])C(=O)[O-])C[C@H]1O[C@@H](N2C=NC3=C2N=CN=C3N)[C@H](O)[C@@H]1O>>*O[C@H]1[C@@H](O)[C@H](N2C=NC3=C2N=CN(C)C3=N)O[C@@H]1COP(*)(=O)[O-].NC1=NC=NC2=C1N=CN2[C@@H]1O[C@H](CSCC[C@H]([NH3+])C(=O)[O-])[C@@H](O)[C@H]1O.[H+]
Status: approved, chemically balanced.
Cross-references: MetaCyc RXN-11595

Enzymes curated in Swiss-Prot (4 proteins, 4 organisms):
- Escherichia coli: npmA, 16S rRNA (adenine(1408)-N(1))-methyltransferase (A8C927; experimental; PMID:17875999)
- Saccharopolyspora hirsuta: kamC, 16S rRNA (adenine(1408)-N(1))-methyltransferase (P25919; curator inference; PMID:1840536)
- Streptoalloteichus hindustanus: kamB, 16S rRNA (adenine(1408)-N(1))-methyltransferase (Q2MEY3)
- Streptoalloteichus tenebrarius (strain ATCC 17920 / DSM 40477 / JCM 4838 / CBS 697.72 / NBRC 16177 / NCIMB 11028 / NRRL B-12390 / A12253. 1 / ISP 5477) (Streptomyces tenebrarius): kamB, 16S rRNA (adenine(1408)-N(1))-methyltransferase (P25920)

Literature: PMID:1840536, PMID:17495534, PMID:17875999
